Glutamine (Gln) cooperatively regulates lipopolysaccharide (LPS)-mediated nitric oxide (NO) production
Glutamine Cooperatively Upregulates Lipopolysaccharide-Induced Nitric Oxide Production in BV2 Microglial Cells through the ERK and Nrf-2/HO-1 Signaling Pathway. Rajapaksha Gedara Prasad Tharanga Jayasooriya, et al. Antioxidants (Basel). 2020 Jun;9(6):536. PMC7346178, Figure 6

Glutamine (Gln) cooperatively regulates lipopolysaccharide (LPS)-mediated nitric oxide (NO) production. In the presence of Gln, LPS activates the expression of SNAT1 and SNAT2 through ERK phosphorylation, which increases Gln uptake and NO production. In addition, the Nrf2/HO-1 pathway decreases LPS-mediated NO production, but the pathway cannot inhibit LPS-mediated NO overproduction. On the contrary, in a Gln-free condition, SNAT1 and SNAT2 expression is low, and ERK phosphorylation is minimum, even in the presence of LPS; however, Nrf2 and HO-1 are still expressed, inhibiting LPS-mediated NO production. These data indicate that Gln is an essential molecule for LPS-mediated NO production.

Candidate Homo sapiens genes, from OCR of the figure and alias matching: IRF6, SLC38A2, MAPK3, MAPK1, HMOX1, NFKB1, NFKB2, REL, RELA, RELB
